Organism: Homo sapiens
Source: UniProt tissue, tissue

Members (2):
- IL1R1, TRPM4

Category: T-helper 1 (Th1) cells